Organism: Rhizobium johnstonii (strain DSM 114642 / LMG 32736 / 3841) (Rhizobium leguminosarum bv. viciae)

Member: Elongation factor P, gene efp (RL4600), UniProt Q1MAF5
  Location: Cytoplasm
  Function: Involved in peptide bond synthesis. Stimulates efficient translation and peptide-bond synthesis on native or reconstituted 70S ribosomes in vitro. Probably functions indirectly by altering the affinity of the ribosome for aminoacyl-tRNA, thus increasing their reactivity as acceptors for peptidyl transferase.
  Evidence for the pathway: by sequence model

Pathway: polypeptide chain elongation (protein biosynthesis) in Rhizobium johnstonii (strain DSM 114642 / LMG 32736 / 3841) (Rhizobium leguminosarum bv. viciae).
